Pathway: (R)-pantothenate biosynthesis
Organism: Geobacter metallireducens (strain ATCC 53774 / DSM 7210 / GS-15)

Class: Cofactor biosynthesis

Sub-pathway: (R)-pantoate from 3-methyl-2-oxobutanoate
Step 1 of 2: 3-methyl-2-oxobutanoate hydroxymethyltransferase, gene panB (Gmet_1642), UniProt Q39V51, EC 2.1.2.11
  (6R)-5,10-methylene-5,6,7,8-tetrahydrofolate + 3-methyl-2-oxobutanoate + H2O = 2-dehydropantoate + (6S)-5,6,7,8-tetrahydrofolate [RHEA:11824]
  Cofactors: Mg(2+)
  Location: Cytoplasm
  Function: Catalyzes the reversible reaction in which hydroxymethyl group from 5,10-methylenetetrahydrofolate is transferred onto alpha-ketoisovalerate to form ketopantoate.
  Evidence for the pathway: by sequence model

Sub-pathway: (R)-pantothenate from (R)-pantoate and beta-alanine
Step 1 of 1: Pantothenate synthetase, gene panC (Gmet_1643), UniProt Q39V50, EC 6.3.2.1
  (R)-pantoate + beta-alanine + ATP = (R)-pantothenate + AMP + diphosphate + H(+) [RHEA:10912]
  Location: Cytoplasm
  Evidence for the pathway: by sequence model
